Text mining of the figure suggests these Homo sapiens genes: BCR, CD19, CXCR5, CD40, CD79B, LYN, SYK, BTK, PLCG2, MTOR

Caption: The role of PI3K in the biology of B cells. The PI3K/AKT/mTOR pathway controls most hallmarks of cancer, including cell cycle, survival, metabolism, motility and genomic instability. Abbreviations: IL-6, interleukin 6; BCR, B-cell receptor; CXCR5, CXC chemokine receptor type 5; JAK, Janus kinase; LYN, Lck/Yes novel tyrosine kinase; SYK, spleen tyrosine kinase; BTK, Bruton tyrosine kinase; PI3K, phosphoinositide 3′-kinase; NF-κB, nuclear factor κB, PKC, protein kinase C; PLC-γ2, phospholipase C-γ2; mTOR, mammalian target of rapamycin.
Paper: The biology behind PI3K inhibition in chronic lymphocytic leukaemia. Valentín Ortiz-Maldonado, et al. Ther Adv Hematol. 2015 Feb;6(1):25-36. PMC4298491, F2
Pathway figure: PI3K in the biology of B cells
